N-acetyl-D-hexosaminide (Homo sapiens): relations recorded in HumanCyc
The pairs below are inferred automatically from reactions and complexes. Any citations are for those, not for the pair itself.

N-acetyl-D-hexosaminide is used to produce alcohol.